MNXR111056: R07413

Reaction: 2 beta-D-galacturonate = alpha-D-GalpA-(1->4)-alpha-D-GalpA(2-) + H2O
Mass and charge balanced.
Compounds:
- beta-D-galacturonate (MNXM1106181; chebi:85312), C6H9O7, charge -1, SMILES O=C([O-])[C@H]1O[C@@H](O)[C@H](O)[C@@H](O)[C@H]1O
- alpha-D-GalpA-(1->4)-alpha-D-GalpA(2-) (MNXM50671; chebi:39473), C12H16O13, charge -2, SMILES O=C([O-])[C@H]1O[C@H](O[C@@H]2[C@H](O)[C@@H](O)[C@@H](O)O[C@@H]2C(=O)[O-])[C@H](O)[C@@H](O)[C@H]1O
- H2O (WATER; mnx:WATER), H2O, charge 0, SMILES [H]O[H]
EC numbers: 3.2.1.15 (endo-polygalacturonase); 3.2.1.67 (galacturonan 1,4-alpha-galacturonidase)

The same reaction in each source database:
- KEGG R07413: Digalacturonate + H2O <=> 2 D-Galacturonate
- MetaCyc RXN-19792: alpha-D-galacturonosyl-(1->4)-alpha-D-galacturonate + H2O => 2 D-galactopyranuronate
- ModelSEED rxn05122 (R07413): H2O + Digalacturonate = 2 D-Galacturonate
- ModelSEED rxn15677 (R07413): H2O + Digalacturonate = 2 galacturonate
